# cyclic GMP-AMP synthase
Class: enzyme
Family: Cyclic GMP-AMP turnover
Genes: human CGAS; mouse Cgas; rat Cgas

Ligands:
- PF‐06928215 (inhibitor, inhibition; pIC50 5.3; human; PMID 28934246)
- PF‐06928215 (inhibitor, inhibition; pKd 6.7; human; PMID 28934246)
- baicalin (inhibitor, inhibition; pIC50 5.4; human; PMID 37666112)
- baicalin (inhibitor, inhibition; pIC50 5.0; mouse; PMID 37666112)
- compound 20 [PMID: 37666112] (inhibitor, inhibition; pIC50 5.6; human; PMID 37666112)
- compound 20 [PMID: 37666112] (inhibitor, inhibition; pIC50 5.8; mouse; PMID 37666112)
- iptocigistat (inhibitor, inhibition; pIC50 7.7-8.3; human)